An enzyme

[Reaction]
* Hydrolysis of Xaa!Pro dipeptides
* also acts on aminoacyl-hydroxyproline analogs. No action on Pro-Pro

Name of this enzyme: Xaa-Pro dipeptidase
EC 3.4.13.9
Class: Hydrolases > Acting on peptide bonds (peptidases) > Dipeptidases
Also called: prolidase; imidodipeptidase; proline dipeptidase; peptidase D; gamma-peptidase; X-Pro dipeptidase

[Comment]
* A Mn2+-activated enzyme, in peptidase family M24 (methionyl aminopeptidase family); cytosolic from most animal tissues.

[Orthologs]
* Xaa-Pro dipeptidase (pepQ, K28940)
* Xaa-Pro dipeptidase (pepQ, K01271): E. coli pepQ
* Xaa-Pro dipeptidase (PEPD, K14213): human PEPD; budding yeast YFR006W; Arabidopsis AT4G29490

[History]
* EC 3.4.13.9 created 1961 as EC 3.4.3.7, transferred 1972 to EC 3.4.13.9

[References]
* DAVIS NC and SMITH EL. Purification and some properties of prolidase of swine kidney. J Biol Chem 224:261-75 (1957) PMID:13398404
* Sjostrom H et al. Purification and specificity of pig intestinal prolidase. Biochim Biophys Acta 327:457-70 (1973) PMID:4778946
* Baksi K and Radhakrishnan AN. Purification and properties of prolidase (imidodipeptidase) from monkey small intestine. Indian J Biochem Biophys 11:7-11 (1974) PMID:4435812
* Browne P and O'Cuinn G. The purification and characterization of a proline dipeptidase from guinea pig brain. J Biol Chem 258:6147-54 (1983) PMID:6853481
